Organism: Mus musculus
Source: PhosphoSitePlus regulatory sites

Modified sites with a known effect (8):
- S105 phosphorylation: AYTPPPVsPRFSFPG | domain GATA-N | function: activity, induced; protein stabilization; molecular association, regulation; protein processing | process: apoptosis, inhibited; transcription, induced; signaling pathway regulation | other binding: DNA (induced) | note: signaling pathway related to ECM genes;  protein level and cell viability increased; protein ubiquitination decreased; induce testosterone production in male mouse; EPO-ERK signaling | PMID 11585926; 21746915; 22674427; 23811561; 30793514
- S160 phosphorylation: GFAGSYSsPYPAYMA | domain GATA-N | process: transcription, induced | protein binding: CCND2 (induced) | PMID 24474767
- S261 phosphorylation: IKPQRRLsASRRVGL | function: protein stabilization; molecular association, regulation; acetylation | protein binding: p300 (induced) | PMID 22674427
- K311 acetylation: PRPLAMRkEGIQTRK | process: cell growth, induced; transcription, induced | PMID 20833366
- K318 acetylation: KEGIQTRkRKPKNLN | process: cell growth, induced; transcription, induced | PMID 20833366
- K320 acetylation: GIQTRKRkPKNLNKS | process: cell growth, induced; transcription, induced | PMID 20833366
- K322 acetylation: QTRKRKPkNLNKSKT | process: cell growth, induced; transcription, induced | PMID 20833366
- K366 sumoylation: SEEMRPIkTEPGLSS | function: intracellular localization | process: cell differentiation, altered; transcription, induced | PMID 15337742

Protein: Gata4 (GATA binding protein 4)
Protein type: Motility/polarity/chemotaxis; Transcription factor
UniProt: Q08369
